A KEGG ortholog group

Pathways
- MAPK signaling pathway (map04010)
- Efferocytosis (map04148)
- Axon regeneration (map04361)

Functional classification
- KEGG Orthology (KO) > Brite Hierarchies > Protein families: metabolism > Protein phosphatases and associated proteins
- Enzymes > 3. Hydrolases > 3.1  Acting on ester bonds > 3.1.3  Phosphoric-monoester hydrolases > 3.1.3.16  protein-serine/threonine phosphatase
- Enzymes > 3. Hydrolases > 3.1  Acting on ester bonds > 3.1.3  Phosphoric-monoester hydrolases > 3.1.3.48  protein-tyrosine-phosphatase
- Protein phosphatases and associated proteins > Protein tyrosine phosphatases (PTPs) > Class I PTPs (Dual specificity phosphatases) > MAPK phosphatases

This ortholog is dual specificity protein phosphatase.
KEGG ortholog K04459
Symbol: DUSP2S, MKP
EC: 3.1.3.16, 3.1.3.48

Genes in model organisms
- Homo sapiens (human): DUSP14, DUSP10, DUSP1, DUSP2, DUSP3, DUSP4, DUSP5, DUSP6, DUSP7, DUSP8, DUSP9, DUSP22, DUSP16
- Mus musculus (house mouse): Dusp2, Dusp8, Dusp7, Dusp5, Dusp4, Dusp6, Dusp16
- Drosophila melanogaster (fruit fly): Mkp3
- Caenorhabditis elegans (nematode): lip-1, vhp-1
- Saccharomyces cerevisiae (budding yeast): PPS1
- Arabidopsis thaliana (thale cress): IBR5
- Rattus norvegicus (rat): Dusp5, Dusp16, Dusp7, Dusp2, Dusp8, Dusp4
- Danio rerio (zebrafish): dusp5, dusp7, dusp8a, dusp4, dusp16, dusp2
- Oryza sativa japonica (Japanese rice): 4330549, 4340847

Cross-references
- GO: 0017017 0004725

References
- Bermudez O et al. The dual-specificity MAP kinase phosphatases: critical roles in development and cancer. Am J Physiol Cell Physiol 299:C189-202 (2010) doi:10.1152/ajpcell.00347.2009
- Keyse SM. Dual-specificity MAP kinase phosphatases (MKPs) and cancer. Cancer Metastasis Rev 27:253-61 (2008) doi:10.1007/s10555-008-9123-1
- Patterson KI et al. Dual-specificity phosphatases: critical regulators with diverse cellular targets. Biochem J 418:475-89 (2009) doi:10.1042/BJ20082234
- Rohan PJ et al. PAC-1: a mitogen-induced nuclear protein tyrosine phosphatase. Science 259:1763-6 (1993) PMID:7681221
